Organism: Homo sapiens

Receptors in cell-cell communication lists:
NPR3 (Atrial natriuretic peptide receptor 3): listed by Baccin 2019 (via LIANA), CellChatDB (via LIANA), CellChatDB v2, CellPhoneDB (via LIANA), CellTalkDB, Cellinker (via LIANA), ConnectomeDB2025, EMBRACE (via LIANA), Guide to Pharmacology (via LIANA), ICELLNET (via LIANA), LIANA consensus, LRdb, NicheNet v1, NicheNet v2, OmniPath ligrecextra, Ramilowski 2015, connectomeDB2020, iTALK; [this ligand] signalling; secreted signaling; secreted ligand; inferred from the human pair; literature supported; inhibition; PMID 29326144, 17951249
PTPRU (Receptor-type tyrosine-protein phosphatase U): listed by ConnectomeDB2025, ICELLNET v2; PMID 36178190
3,00 NPR: listed by ICELLNET v2; Growth factor; PMID 19244276, 17951249

Ligand: OSTN
Protein name: Osteocrin